EC 2.2.1.6: acetolactate synthase (BRENDA) (part 9 of 20)
Reaction: 2 pyruvate = 2-acetolactate + CO2

Inhibitors (-) (continued):
- triasulfuron (21 out of 27 isolated bacteria in pure culture are inhibited by triasulfuron, the addition of isoleucine and/or valine reverses the effect in 19 cases); uncultured bacterium [Nelson 2008]
- triazolopyrimidine; Myosoton aquaticum [Liu 2015]
- triazolopyrimidines; Poa annua [Brosnan 2016]
- tribenuron (inhibitor of wild-type enzyme, poor inhibition of the P197E mutant enzyme); Myosoton aquaticum [Liu 2015]
- tribenuron methyl; Arabidopsis thaliana, Brassica napus, Gossypium hirsutum, Helianthus annuus, Nicotiana tabacum [Duggleby 2008]
- tribenuron-methyl; Arabidopsis thaliana, Descurainia sophia [Qu 2017, Yang 2018]
- trifloxysulfuron; Arabidopsis thaliana, Poa annua [Brosnan 2016]
- triflusulfuron methyl (1 mM, 50% inhibition); Serratia marcescens [Yang 1997]
- tritosulfuron; Arabidopsis thaliana, Poa annua, Papaver rhoeas [Brosnan 2016, Scarabel 2015]
- ubiquinone-1; Saccharomyces cerevisiae [Lonhienne 2017a]
- Val; Neurospora crassa, Pseudomonas aeruginosa, Brassica napus, Triticum aestivum, Hordeum vulgare [Kuwana 1975, Arfin 1973a, Bekkaoui 1993, Southan 1996, Chong 1997]
- Val (0.1 mM, 50% inhibition); Serratia marcescens [Yang 1993]
- Val (5 mM, 89% inhibition; feed-back inhibition; noncompetitive); Euglena gracilis [Oda 1982]
- Val (competitive); Cereibacter sphaeroides [Semeraro 1977]
- Val (competitive; feed-back inhibition); Bacillus sp. (in: Bacteria) [Chin 1973]
- Val (cooperative effective with Leu); Zea mays [Huppatz 1985a]
- Val (enzyme form AHS I is inhibited. Enzyme form AHS II is not inhibited); Zea mays [Singh 1988a]
- Val (feed-back inhibition); Methanococcus aeolicus, Methanococcus maripaludis, Methanococcus voltae [Xing 1987]
- Val (feed-back inhibition; noncompetitive); Thermus aquaticus, Schizosaccharomyces pombe [Chin 1973, McDonald 1973]
- Val (inhibition of the enzyme from Arabidopsis thaliana, no inhibition of the enzyme expressed in E. coli); Arabidopsis thaliana [Singh 1992]
- Val (isoenzyme AHS I is sensitive to feed-back inhibition, isoenzyme AHS II is insensitive); Escherichia coli [Blatt 1972]
- Val (isoenzyme I and III inhibited); Escherichia coli [Grimminger 1979]
- Val (isoenzyme I is more resistant to inhibition than isoenzyme III); Escherichia coli [DeFelice 1978]
- Val (isoenzymes I and II are inhibited, isoenzyme II is not inhibited); Escherichia coli, Salmonella enterica subsp. enterica serovar Typhimurium [DeFelice 1982]
- Val (no inhibition); Arabidopsis thaliana, Serratia marcescens [Chang 1997a, Joo 1998]
- Val (noncompetitive; pH-dependent inhibition); Neurospora crassa [Glatzer 1972]
- Val (two enzyme forms: one is very sensitive to inhibition by Val, the second is not subject to feedback inhibition); Salmonella enterica subsp. enterica serovar Typhimurium [O'Neill 1972]
- valine; Mycobacterium tuberculosis, Geobacillus stearothermophilus [Choi 2005, Porat 2004]
- valine (1 mM, about 70%% residual activity in sulfonylurea-susceptible and 80% in sulfonylurea-resistant biotype); Schoenoplectiella juncoides [Tanaka 2003]
- valine (feedback inhibition); Arabidopsis thaliana, Brassica napus, Escherichia coli, Gossypium hirsutum, Helianthus annuus, Nicotiana tabacum, Nitrosomonas europaea, Salmonella enterica subsp. enterica serovar Typhimurium, Thermotoga maritima, Mycobacterium tuberculosis, Pseudomonas aeruginosa, Saccharomyces cerevisiae [Duggleby 2008, Gokhale 2015]
- valine (feedback inhibition of wild-type enzyme about 50% at 10 mM, M8 and M13 mutants are resistant); Corynebacterium glutamicum [Elisakova 2005]
- valine (feedback inhibition, reversible by MgATP2-); Saccharomyces cerevisiae [Lee 2006]
- valine (feedback inhibition, the inhibition by valine is uniquely in fungi reversed by MgATP); Saccharomyces cerevisiae [Duggleby 2008]
- valine (feedback inhibition; feedback inhibition; feedback inhibition); Escherichia coli [Gokhale 2015]
- valine (isozyme AHAS I, cooperative feedback inhibition); Escherichia coli [Vinogradov 2006]
- valine (isozyme AHAS I, feedback inhibition); Escherichia coli [Vinogradov 2005]
- valine binding site structure, inhibition mechanism; Escherichia coli [Kaplun 2006]

Ki:
- inhibition kinetics; Arabidopsis thaliana [Duggleby 2008]
- inhibition kinetics of sulfonylurea herbicides; Mycobacterium tuberculosis [Choi 2006]
- 0.00000045 mM for N-(4,6-dimethylpyrimidin-2-yl)-5-methyl-6,7,8,8a-tetrahydro-5aH-cyclopenta[e][1,2,4]triazolo[1,5-a]pyrimidine-2-sulfonamide (mutantH351F, 37°C, pH 7.5); Nicotiana tabacum [Oh 2001]
- 0.00000311 mM for N-(4,6-dimethylpyrimidin-2-yl)-5-methyl-6,7,8,8a-tetrahydro-5aH-cyclopenta[e][1,2,4]triazolo[1,5-a]pyrimidine-2-sulfonamide (wild-type, 37°C, pH 7.5); Nicotiana tabacum [Oh 2001]
- 0.00000365 mM for N-(4,6-dimethylpyrimidin-2-yl)-5-methyl-6,7,8,8a-tetrahydro-5aH-cyclopenta[e][1,2,4]triazolo[1,5-a]pyrimidine-2-sulfonamide (mutant H392M, 37°C, pH 7.5); Nicotiana tabacum [Oh 2001]
- 0.00000368 mM for N-(4,6-dimethylpyrimidin-2-yl)-5-methyl-6,7,8,8a-tetrahydro-5aH-cyclopenta[e][1,2,4]triazolo[1,5-a]pyrimidine-2-sulfonamide (mutant H351M, 37°C, pH 7.5); Nicotiana tabacum [Oh 2001]
- 0.00000823 mM for N-[[(4-methoxy-1,3,5-triazin-2-yl)amino]carbonyl]-1-phenylmethanesulfonamide - methyl hydroperoxide (wild-type, pH 7.5, 37°C); Nicotiana tabacum [Yoon 2002]
- 0.00000902 mM for N-[[(4-methoxy-1,3,5-triazin-2-yl)amino]carbonyl]-1-phenylmethanesulfonamide - methyl hydroperoxide (mutant K299Q pH 7.5, 37°C); Nicotiana tabacum [Yoon 2002]
- 0.0000093 mM for N-[[(4-methoxy-1,3,5-triazin-2-yl)amino]carbonyl]-1-phenylmethanesulfonamide - methyl hydroperoxide (mutant H392M, 37°C, pH 7.5); Nicotiana tabacum [Oh 2001]
- 0.00000939 mM for 2-(5-ethyl-3-methylpyridin-2-yl)-5-isopropyl-5-methyl-3,5-dihydro-4H-imidazol-4-one (wild-type, pH 7.5, 37°C); Nicotiana tabacum [Shin 2000]
- 0.00000939 mM for N-(4,6-dimethylpyrimidin-2-yl)-5-methyl-6,7,8,8a-tetrahydro-5aH-cyclopenta[e][1,2,4]triazolo[1,5-a]pyrimidine-2-sulfonamide (wild-type, pH 7.5, 37°C); Nicotiana tabacum [Shin 2000]
- 0.00000939 mM for NC-311 (wild-type, pH 7.5, 37°C); Nicotiana tabacum [Shin 2000]
- 0.0000109 mM for N-[[(4-methoxy-1,3,5-triazin-2-yl)amino]carbonyl]-1-phenylmethanesulfonamide - methyl hydroperoxide (wild-type, 37°C, pH 7.5); Nicotiana tabacum [Oh 2001]
- 0.000011 mM for chlorimuron ethyl (about); Arabidopsis thaliana [Duggleby 2008]
- 0.0000115 mM for 2-fluoro-N-[(4-methoxy-6-methylpyrimidin-2-yl)carbamoyl]-6-nitrobenzenesulfonamide (apparent value, pH and temperature not specified in the publication); Arabidopsis thaliana [Wei 2017]
- 0.000013 mM for N-[[(4-methoxy-1,3,5-triazin-2-yl)amino]carbonyl]-1-phenylmethanesulfonamide - methyl hydroperoxide (wild-type, pH 7.5, 37°C); Nicotiana tabacum [Le 2005a]
- 0.0000153 mM for 2-bromo-N-[(4-methoxy-6-methylpyrimidin-2-yl)carbamoyl]-6-nitrobenzenesulfonamide (apparent value, pH and temperature not specified in the publication); Arabidopsis thaliana [Wei 2017]
- 0.0000168 mM for 2-(5-ethyl-3-methylpyridin-2-yl)-5-isopropyl-5-methyl-3,5-dihydro-4H-imidazol-4-one (mutant C411S, pH 7.5, 37°C); Nicotiana tabacum [Shin 2000]
- 0.0000168 mM for N-(4,6-dimethylpyrimidin-2-yl)-5-methyl-6,7,8,8a-tetrahydro-5aH-cyclopenta[e][1,2,4]triazolo[1,5-a]pyrimidine-2-sulfonamide (mutant C411S, pH 7.5, 37°C); Nicotiana tabacum [Shin 2000]
- 0.0000168 mM for NC-311 (mutant C411S, pH 7.5, 37°C); Nicotiana tabacum [Shin 2000]
- 0.0000185 mM for imazaquin (at pH 7.2 and 30°C); Arabidopsis thaliana [Garcia 2017b]
- 0.00002 mM for 3-[(4,6-dimethoxypyrimidin-2-yl)oxy]biphenyl-2-carboxylic acid (pH and temperature not specified in the publication); Arabidopsis thaliana [Li 2018]
- 0.0000202 mM for 2-(5-ethyl-3-methylpyridin-2-yl)-5-isopropyl-5-methyl-3,5-dihydro-4H-imidazol-4-one (mutant C607S, pH 7.5, 37°C); Nicotiana tabacum [Shin 2000]
- 0.0000202 mM for N-(4,6-dimethylpyrimidin-2-yl)-5-methyl-6,7,8,8a-tetrahydro-5aH-cyclopenta[e][1,2,4]triazolo[1,5-a]pyrimidine-2-sulfonamide (mutant C607S, pH 7.5, 37°C); Nicotiana tabacum [Shin 2000]
- 0.0000202 mM for NC-311 (mutant C607S, pH 7.5, 37°C); Nicotiana tabacum [Shin 2000]
- 0.0000229 mM for 2-iodo-N-[(4-methoxy-6-methylpyrimidin-2-yl)carbamoyl]-6-nitrobenzenesulfonamide (apparent value, pH and temperature not specified in the publication); Arabidopsis thaliana [Wei 2017]
- 0.00002304 mM for N-[[(4-methoxy-1,3,5-triazin-2-yl)amino]carbonyl]-1-phenylmethanesulfonamide - methyl hydroperoxide (mutantH351F, 37°C, pH 7.5); Nicotiana tabacum [Oh 2001]
- 0.0000283 mM for N-[(4,6-dimethoxypyrimidin-2-yl)carbamoyl]-2-fluoro-6-nitrobenzenesulfonamide (apparent value, pH and temperature not specified in the publication); Arabidopsis thaliana [Wei 2017]
- 0.0000409 mM for bispyribac (at pH 7.2 and 30°C); Arabidopsis thaliana [Garcia 2017b]
- 0.00004857 mM for N-(4,6-dimethylpyrimidin-2-yl)-5-methyl-6,7,8,8a-tetrahydro-5aH-cyclopenta[e][1,2,4]triazolo[1,5-a]pyrimidine-2-sulfonamide (mutant H351Q, 37°C, pH 7.5); Nicotiana tabacum [Oh 2001]
- 0.0000524 mM for chlorsulfuron (apparent value, pH and temperature not specified in the publication); Arabidopsis thaliana [Wei 2017]
- 0.000054 mM for bispyribac (wild type enzyme, pH and temperature not specified in the publication); Arabidopsis thaliana [Qu 2017]
- 0.0000747 mM for chlorimuron ethyl (at pH 7.2 and 30°C); Arabidopsis thaliana [Garcia 2017b]
- 0.00008 mM for tribenuron-methyl (wild type enzyme, pH and temperature not specified in the publication); Arabidopsis thaliana [Qu 2017]
- 0.00009 mM for 3-[(4,6-dimethoxypyrimidin-2-yl)oxy]-5-methylbiphenyl-2-carboxylic acid (pH and temperature not specified in the publication); Arabidopsis thaliana [Li 2018]
- 0.000108 mM for N-[[(4-methoxy-1,3,5-triazin-2-yl)amino]carbonyl]-1-phenylmethanesulfonamide - methyl hydroperoxide (mutant D374E, pH 7.5, 37°C); Nicotiana tabacum [Le 2005a]
- 0.0001127 mM for N-[(4,6-dimethoxypyrimidin-2-yl)carbamoyl]-2-iodo-6-nitrobenzenesulfonamide (apparent value, pH and temperature not specified in the publication); Arabidopsis thaliana [Wei 2017]
- 0.0001658 mM for N-[(4,6-dimethylpyrimidin-2-yl)carbamoyl]-2-nitro-6-(2,2,2-trifluoroethoxy)benzenesulfonamide (apparent value, pH and temperature not specified in the publication); Arabidopsis thaliana [Wei 2017]
- 0.0001729 mM for 2-chloro-N-[(4,6-dimethylpyrimidin-2-yl)carbamoyl]-6-nitrobenzenesulfonamide (apparent value, pH and temperature not specified in the publication); Arabidopsis thaliana [Wei 2017]
- 0.000179 mM for propoxycarbazone (at pH 7.2 and 30°C); Arabidopsis thaliana [Garcia 2017b]
- 0.00018 mM for 3-[(4,6-dimethoxypyrimidin-2-yl)oxy]-4',5-dimethylbiphenyl-2-carboxylic acid (pH and temperature not specified in the publication); Arabidopsis thaliana [Li 2018]
- 0.0002 mM for 4'-chloro-3-[(4,6-dimethoxypyrimidin-2-yl)oxy]-5-methylbiphenyl-2-carboxylic acid (pH and temperature not specified in the publication); Arabidopsis thaliana [Li 2018]
- 0.00025 mM for 2-[(4,6-dimethoxypyrimidin-2-yl)oxy]-4-methyl-6-(naphthalen-2-yl)benzoic acid (pH and temperature not specified in the publication); Arabidopsis thaliana [Li 2018]
- 0.0003 mM for sulfometuron methyl (mutant E47Q, 37°C, pH 7.6); Escherichia coli [Bar-Ilan 2001]
- 0.00038 mM for flumetsulam (pH and temperature not specified in the publication); Arabidopsis thaliana [Li 2018]
- 0.00041 mM for 4'-bromo-3-[(4,6-dimethoxypyrimidin-2-yl)oxy]-5-methylbiphenyl-2-carboxylic acid (pH and temperature not specified in the publication); Arabidopsis thaliana [Li 2018]
- 0.0004348 mM for pyrithiobac (at pH 7.2 and 30°C); Arabidopsis thaliana [Garcia 2017b]
- 0.00051 mM for 2-[(4,6-dimethoxypyrimidin-2-yl)oxy]-6-(furan-3-yl)-4-methylbenzoic acid (pH and temperature not specified in the publication); Arabidopsis thaliana [Li 2018]
- 0.00053 mM for 2-[(4,6-dimethoxy-1,3,5-triazin-2-yl)oxy]-6-(2-fluoro-3-methylphenoxy)benzoic acid (wild type enzyme, pH and temperature not specified in the publication); Arabidopsis thaliana [Qu 2017]
- 0.00054 mM for bispyribac (pH and temperature not specified in the publication); Arabidopsis thaliana [Li 2018]
- 0.0006 mM for sulfometuron methyl (mutant E47A, 37°C, pH 7.6); Escherichia coli [Bar-Ilan 2001]
- 0.00066 mM for 2-[(4,6-dimethoxypyrimidin-2-yl)oxy]-6-(furan-2-yl)-4-methylbenzoic acid (pH and temperature not specified in the publication); Arabidopsis thaliana [Li 2018]
- 0.00067 mM for 3-[(4,6-dimethoxypyrimidin-2-yl)oxy]-4'-fluoro-5-methylbiphenyl-2-carboxylic acid (pH and temperature not specified in the publication); Arabidopsis thaliana [Li 2018]
- 0.0006708 mM for thiencarbazone methyl (at pH 7.2 and 30°C); Arabidopsis thaliana [Garcia 2017b]
- 0.0008 mM for 2-(5-ethyl-3-methylpyridin-2-yl)-5-isopropyl-5-methyl-3,5-dihydro-4H-imidazol-4-one (mutant D375A, pH 7.5, 37°C); Nicotiana tabacum [Le 2005a]
- 0.0008 mM for sulfometuron methyl (wild-type, 37°C, pH 7.6); Escherichia coli [Bar-Ilan 2001]
- 0.00086 mM for N-[[(4-methoxy-1,3,5-triazin-2-yl)amino]carbonyl]-1-phenylmethanesulfonamide - methyl hydroperoxide (mutant D374A, pH 7.5, 37°C); Nicotiana tabacum [Le 2005a]
- 0.00109 mM for 2-(5-ethyl-3-methylpyridin-2-yl)-5-isopropyl-5-methyl-3,5-dihydro-4H-imidazol-4-one (mutant K299Q pH 7.5, 37°C); Nicotiana tabacum [Yoon 2002]
- 0.00122 mM for 2-(5-ethyl-3-methylpyridin-2-yl)-5-isopropyl-5-methyl-3,5-dihydro-4H-imidazol-4-one (wild-type, pH 7.5, 37°C); Nicotiana tabacum [Yoon 2002]
- 0.00134 mM for 2-(4-chloro-3-methylphenoxy)-6-[(4,6-dimethoxy-1,3,5-triazin-2-yl)oxy]benzoic acid (wild type enzyme, pH and temperature not specified in the publication); Arabidopsis thaliana [Qu 2017]
- 0.00135 mM for 2-(5-ethyl-3-methylpyridin-2-yl)-5-isopropyl-5-methyl-3,5-dihydro-4H-imidazol-4-one (wild-type, 37°C, pH 7.5); Nicotiana tabacum [Oh 2001]
- 0.00141 mM for 2-(4-bromo-3-methylphenoxy)-6-[(4,6-dimethoxy-1,3,5-triazin-2-yl)oxy]benzoic acid (wild type enzyme, pH and temperature not specified in the publication); Arabidopsis thaliana [Qu 2017]
- 0.00154 mM for 3-[(4,6-dimethoxypyrimidin-2-yl)oxy]-4'-methoxy-5-methylbiphenyl-2-carboxylic acid (pH and temperature not specified in the publication); Arabidopsis thaliana [Li 2018]
- 0.00159 mM for 2-(2-chloro-4-methylphenoxy)-6-[(4,6-dimethoxy-1,3,5-triazin-2-yl)oxy]benzoic acid (wild type enzyme, pH and temperature not specified in the publication); Arabidopsis thaliana [Qu 2017]
- 0.00179 mM for 2-[(4,6-dimethoxy-1,3,5-triazin-2-yl)oxy]-6-(naphthalen-2-yloxy)benzoic acid (wild type enzyme, pH and temperature not specified in the publication); Arabidopsis thaliana [Qu 2017]
- 0.00184 mM for 2-(3-chlorophenoxy)-6-[(4,6-dimethoxy-1,3,5-triazin-2-yl)oxy]benzoic acid (wild type enzyme, pH and temperature not specified in the publication); Arabidopsis thaliana [Qu 2017]
- 0.00201 mM for 2-[(4,6-dimethoxy-1,3,5-triazin-2-yl)oxy]-6-(3-fluorophenoxy)benzoic acid (wild type enzyme, pH and temperature not specified in the publication); Arabidopsis thaliana [Qu 2017]
- 0.00205 mM for 2-(5-ethyl-3-methylpyridin-2-yl)-5-isopropyl-5-methyl-3,5-dihydro-4H-imidazol-4-one (mutant H392M, 37°C, pH 7.5); Nicotiana tabacum [Oh 2001]
- 0.00207 mM for 3-[(4,6-dimethoxypyrimidin-2-yl)oxy]-2'-fluoro-5-methylbiphenyl-2-carboxylic acid (pH and temperature not specified in the publication); Arabidopsis thaliana [Li 2018]
- 0.00212 mM for 2-(2,4-dichlorophenoxy)-6-[(4,6-dimethoxy-1,3,5-triazin-2-yl)oxy]benzoic acid (wild type enzyme, pH and temperature not specified in the publication); Arabidopsis thaliana [Qu 2017]
- 0.00215 mM for 3-[(4,6-dimethoxypyrimidin-2-yl)oxy]-3'-fluoro-5-methylbiphenyl-2-carboxylic acid (pH and temperature not specified in the publication); Arabidopsis thaliana [Li 2018]
- 0.00247 mM for bispyribac (mutant enzyme P197L, pH and temperature not specified in the publication); Arabidopsis thaliana [Qu 2017]
- 0.00271 mM for 2-[([1,1'-biphenyl]-4-yl)oxy]-6-[(4,6-dimethoxy-1,3,5-triazin-2-yl)oxy]benzoic acid (mutant enzyme P197L, pH and temperature not specified in the publication); Arabidopsis thaliana [Qu 2017]
- 0.00273 mM for 3-[(4,6-dimethoxypyrimidin-2-yl)oxy]-5-methyl-4'-nitrobiphenyl-2-carboxylic acid (pH and temperature not specified in the publication); Arabidopsis thaliana [Li 2018]
- 0.00273 mM for L-valine (at pH 6.5 and 37°C); Bacillus licheniformis [Huo 2018]
- 0.00291 mM for 2'-chloro-3-[(4,6-dimethoxypyrimidin-2-yl)oxy]-5-methylbiphenyl-2-carboxylic acid (pH and temperature not specified in the publication); Arabidopsis thaliana [Li 2018]
- 0.003 mM for imazaquin (about); Arabidopsis thaliana [Duggleby 2008]
- 0.003 mM for valine (pH 7.0, 30°C, mutant L222A); Saccharomyces cerevisiae [Lee 2006]
- 0.00301 mM for N-(4,6-dimethylpyrimidin-2-yl)-5-methyl-6,7,8,8a-tetrahydro-5aH-cyclopenta[e][1,2,4]triazolo[1,5-a]pyrimidine-2-sulfonamide (mutant K299Q pH 7.5, 37°C); Nicotiana tabacum [Yoon 2002]
- 0.00317 mM for 2-[(4,6-dimethoxy-1,3,5-triazin-2-yl)oxy]-6-(naphthalen-2-yloxy)benzoic acid (mutant enzyme P197L, pH and temperature not specified in the publication); Arabidopsis thaliana [Qu 2017]
- 0.0032 mM for sulfometuron methyl (mutant D428N, 37°C, pH 7.6); Escherichia coli [Bar-Ilan 2001]
- 0.00325 mM for 2-(4-chloro-2-methylphenoxy)-6-[(4,6-dimethoxy-1,3,5-triazin-2-yl)oxy]benzoic acid (wild type enzyme, pH and temperature not specified in the publication); Arabidopsis thaliana [Qu 2017]
- 0.00334 mM for 2-(4-bromo-3-methylphenoxy)-6-[(4,6-dimethoxy-1,3,5-triazin-2-yl)oxy]benzoic acid (mutant enzyme P197L, pH and temperature not specified in the publication); Arabidopsis thaliana [Qu 2017]
- 0.00335 mM for 2-[(4,6-dimethoxy-1,3,5-triazin-2-yl)oxy]-6-(2-fluoro-3-methylphenoxy)benzoic acid (mutant enzyme P197L, pH and temperature not specified in the publication); Arabidopsis thaliana [Qu 2017]
- 0.00369 mM for 2-[([1,1'-biphenyl]-4-yl)oxy]-6-[(4,6-dimethoxy-1,3,5-triazin-2-yl)oxy]benzoic acid (wild type enzyme, pH and temperature not specified in the publication); Arabidopsis thaliana [Qu 2017]
- 0.0037 mM for 2-(2-chloro-4-methylphenoxy)-6-[(4,6-dimethoxy-1,3,5-triazin-2-yl)oxy]benzoic acid (mutant enzyme P197L, pH and temperature not specified in the publication); Arabidopsis thaliana [Qu 2017]
- 0.00378 mM for 2-[(4,6-dimethoxypyrimidin-2-yl)oxy]-6-(3,5-dimethyl-1,2-oxazol-4-yl)-4-methylbenzoic acid (pH and temperature not specified in the publication); Arabidopsis thaliana [Li 2018]
- 0.00403 mM for 3'-chloro-3-[(4,6-dimethoxypyrimidin-2-yl)oxy]-5-methylbiphenyl-2-carboxylic acid (pH and temperature not specified in the publication); Arabidopsis thaliana [Li 2018]
- 0.0041 mM for 2-(5-ethyl-3-methylpyridin-2-yl)-5-isopropyl-5-methyl-3,5-dihydro-4H-imidazol-4-one (wild-type, pH 7.5, 37°C); Nicotiana tabacum [Le 2005a]
- 0.0042 mM for 2-[(4,6-dimethoxy-1,3,5-triazin-2-yl)oxy]-6-phenoxybenzoic acid (wild type enzyme, pH and temperature not specified in the publication); Arabidopsis thaliana [Qu 2017]
- 0.0044 mM for sulfometuron methyl (mutant Q480W, pH 7.6, 37°C); Escherichia coli [Belenky 2012]
- 0.00451 mM for 2-(4-chlorophenoxy)-6-[(4,6-dimethoxy-1,3,5-triazin-2-yl)oxy]benzoic acid (wild type enzyme, pH and temperature not specified in the publication); Arabidopsis thaliana [Qu 2017]
- 0.00452 mM for 2-(5-chloropyridin-3-yl)-6-[(4,6-dimethoxypyrimidin-2-yl)oxy]-4-methylbenzoic acid (pH and temperature not specified in the publication); Arabidopsis thaliana [Li 2018]
- 0.00458 mM for 2-(2-bromo-4-fluorophenoxy)-6-[(4,6-dimethoxy-1,3,5-triazin-2-yl)oxy]benzoic acid (wild type enzyme, pH and temperature not specified in the publication); Arabidopsis thaliana [Qu 2017]
- 0.005 mM for sulfometuron methyl (pH 7.5, 37°C, in the presence of 3.5 M KCl); Haloferax volcanii [Vyazmensky 2000]
- 0.00527 mM for N-(4,6-dimethylpyrimidin-2-yl)-5-methyl-6,7,8,8a-tetrahydro-5aH-cyclopenta[e][1,2,4]triazolo[1,5-a]pyrimidine-2-sulfonamide (wild-type, pH 7.5, 37°C); Nicotiana tabacum [Yoon 2002]
- 0.00531 mM for 2-[(4,6-dimethoxypyrimidin-2-yl)oxy]-4-methyl-6-(pyridin-3-yl)benzoic acid (pH and temperature not specified in the publication); Arabidopsis thaliana [Li 2018]
- 0.00537 mM for 2-[(4,6-dimethoxy-1,3,5-triazin-2-yl)oxy]-6-(2-fluoro-5-methylphenoxy)benzoic acid (wild type enzyme, pH and temperature not specified in the publication); Arabidopsis thaliana [Qu 2017]
- 0.00572 mM for 2-(2,5-difluorophenoxy)-6-[(4,6-dimethoxy-1,3,5-triazin-2-yl)oxy]benzoic acid (wild type enzyme, pH and temperature not specified in the publication); Arabidopsis thaliana [Qu 2017]
- 0.006 mM for sulfometuron methyl (mutant D428E, 37°C, pH 7.6); Escherichia coli [Bar-Ilan 2001]
- 0.006 mM for valine (pH 7.0, 30°C, mutant K218A); Saccharomyces cerevisiae [Lee 2006]
- 0.00607 mM for 2-[(4,6-dimethoxy-1,3,5-triazin-2-yl)oxy]-6-(2-fluoro-4-methylphenoxy)benzoic acid (wild type enzyme, pH and temperature not specified in the publication); Arabidopsis thaliana [Qu 2017]
- 0.00642 mM for 2-(4-chloro-3-methylphenoxy)-6-[(4,6-dimethoxy-1,3,5-triazin-2-yl)oxy]benzoic acid (mutant enzyme P197L, pH and temperature not specified in the publication); Arabidopsis thaliana [Qu 2017]
- 0.00645 mM for 2-[(4,6-dimethoxy-1,3,5-triazin-2-yl)oxy]-6-(3-methylphenoxy)benzoic acid (wild type enzyme, pH and temperature not specified in the publication); Arabidopsis thaliana [Qu 2017]
- 0.00694 mM for 2-(3-bromo-4-fluorophenoxy)-6-[(4,6-dimethoxy-1,3,5-triazin-2-yl)oxy]benzoic acid (wild type enzyme, pH and temperature not specified in the publication); Arabidopsis thaliana [Qu 2017]
- 0.00728 mM for 3-[(4,6-dimethoxypyrimidin-2-yl)oxy]-3',5'-difluoro-5-methylbiphenyl-2-carboxylic acid (pH and temperature not specified in the publication); Arabidopsis thaliana [Li 2018]
- 0.00758 mM for 2-(2,4-dichlorophenoxy)-6-[(4,6-dimethoxy-1,3,5-triazin-2-yl)oxy]benzoic acid (mutant enzyme P197L, pH and temperature not specified in the publication); Arabidopsis thaliana [Qu 2017]
- 0.00827 mM for 2-(2-chlorophenoxy)-6-[(4,6-dimethoxy-1,3,5-triazin-2-yl)oxy]benzoic acid (wild type enzyme, pH and temperature not specified in the publication); Arabidopsis thaliana [Qu 2017]
- 0.00916 mM for 2-(4-chloro-2-methylphenoxy)-6-[(4,6-dimethoxy-1,3,5-triazin-2-yl)oxy]benzoic acid (mutant enzyme P197L, pH and temperature not specified in the publication); Arabidopsis thaliana [Qu 2017]
- 0.00989 mM for 2-(6-chloropyridin-3-yl)-6-[(4,6-dimethoxypyrimidin-2-yl)oxy]-4-methylbenzoic acid (pH and temperature not specified in the publication); Arabidopsis thaliana [Li 2018]
- 0.0119 mM for 2-[(4,6-dimethoxy-1,3,5-triazin-2-yl)oxy]-6-(4-fluorophenoxy)benzoic acid (wild type enzyme, pH and temperature not specified in the publication); Arabidopsis thaliana [Qu 2017]
- 0.0119 mM for L-leucine (at pH 6.5 and 37°C); Bacillus licheniformis [Huo 2018]
- 0.012 mM for sulfometuron methyl (holoenzyme, pH 7.9, 55°C); Geobacillus stearothermophilus [Porat 2004]
- 0.0133 mM for 2-(5-ethyl-3-methylpyridin-2-yl)-5-isopropyl-5-methyl-3,5-dihydro-4H-imidazol-4-one (mutant D374A/D375A, pH 7.5, 37°C); Nicotiana tabacum [Le 2005a]
- 0.0144 mM for 2-(2,5-dichlorophenoxy)-6-[(4,6-dimethoxy-1,3,5-triazin-2-yl)oxy]benzoic acid (wild type enzyme, pH and temperature not specified in the publication); Arabidopsis thaliana [Qu 2017]
- 0.0147 mM for 2-(2,4-difluorophenoxy)-6-[(4,6-dimethoxy-1,3,5-triazin-2-yl)oxy]benzoic acid (wild type enzyme, pH and temperature not specified in the publication); Arabidopsis thaliana [Qu 2017]
- 0.0152 mM for 6,6'-disulfanediyldipyridine-3-carboxylic acid (pH 7.0, 37°C); Brassica rapa subsp. oleifera [Wang 2007]
- 0.0155 mM for 2-(5-ethyl-3-methylpyridin-2-yl)-5-isopropyl-5-methyl-3,5-dihydro-4H-imidazol-4-one (mutant D374E, pH 7.5, 37°C); Nicotiana tabacum [Le 2005a]
- 0.0156 mM for valine (pH 7.0, 30°C, mutant S212A); Saccharomyces cerevisiae [Lee 2006]
- 0.0157 mM for 2-(4-chloro-2-fluorophenoxy)-6-[(4,6-dimethoxy-1,3,5-triazin-2-yl)oxy]benzoic acid (wild type enzyme, pH and temperature not specified in the publication); Arabidopsis thaliana [Qu 2017]
- 0.0158 mM for 2-(2,3-difluorophenoxy)-6-[(4,6-dimethoxy-1,3,5-triazin-2-yl)oxy]benzoic acid (wild type enzyme, pH and temperature not specified in the publication); Arabidopsis thaliana [Qu 2017]
- 0.0162 mM for valine (pH 7.0, 30°C, mutant L177A); Saccharomyces cerevisiae [Lee 2006]
- 0.01735 mM for 2-(5-ethyl-3-methylpyridin-2-yl)-5-isopropyl-5-methyl-3,5-dihydro-4H-imidazol-4-one (mutantH351F, 37°C, pH 7.5); Nicotiana tabacum [Oh 2001]
- 0.0178 mM for 2-[(4,6-dimethoxy-1,3,5-triazin-2-yl)oxy]-6-(4-methylphenoxy)benzoic acid (wild type enzyme, pH and temperature not specified in the publication); Arabidopsis thaliana [Qu 2017]
- 0.018 mM for valine (holoenzyme, pH 8.0, 60°C); Geobacillus stearothermophilus [Porat 2004]
- 0.0189 mM for 2-(4-chloro-2-fluorophenoxy)-6-[(4,6-dimethoxy-1,3,5-triazin-2-yl)oxy]benzoic acid (mutant enzyme P197L, pH and temperature not specified in the publication); Arabidopsis thaliana [Qu 2017]
- 0.02 mM for valine (pH 7.0, 30°C, mutant H205A); Saccharomyces cerevisiae [Lee 2006]
- 0.0201 mM for 2-[(4,6-dimethoxy-1,3,5-triazin-2-yl)oxy]-6-(3-methylphenoxy)benzoic acid (mutant enzyme P197L, pH and temperature not specified in the publication); Arabidopsis thaliana [Qu 2017]
- 0.0202 mM for 2-[(4,6-dimethoxy-1,3,5-triazin-2-yl)oxy]-6-(2-fluoro-4-methylphenoxy)benzoic acid (mutant enzyme P197L, pH and temperature not specified in the publication); Arabidopsis thaliana [Qu 2017]
- 0.0214 mM for 2-[(4,6-dimethoxy-1,3,5-triazin-2-yl)oxy]-6-(4-fluorophenoxy)benzoic acid (mutant enzyme P197L, pH and temperature not specified in the publication); Arabidopsis thaliana [Qu 2017]
- 0.0234 mM for 2-[(4,6-dimethoxy-1,3,5-triazin-2-yl)oxy]-6-(4-methylphenoxy)benzoic acid (mutant enzyme P197L, pH and temperature not specified in the publication); Arabidopsis thaliana [Qu 2017]
- 0.0245 mM for valine (pH 7.0, 30°C, mutant R216A); Saccharomyces cerevisiae [Lee 2006]
- 0.0257 mM for 2-(2-bromophenoxy)-6-[(4,6-dimethoxy-1,3,5-triazin-2-yl)oxy]benzoic acid (wild type enzyme, pH and temperature not specified in the publication); Arabidopsis thaliana [Qu 2017]
- 0.026 mM for valine (pH 7.0, 30°C, mutant F204A); Saccharomyces cerevisiae [Lee 2006]
- 0.0263 mM for 2-(2,5-difluorophenoxy)-6-[(4,6-dimethoxy-1,3,5-triazin-2-yl)oxy]benzoic acid (mutant enzyme P197L, pH and temperature not specified in the publication); Arabidopsis thaliana [Qu 2017]
- 0.0268 mM for 3-[(4,6-dimethoxypyrimidin-2-yl)oxy]-5-methoxybiphenyl-2-carboxylic acid (pH and temperature not specified in the publication); Arabidopsis thaliana [Li 2018]

References:
[Singh 1988a] Singh, B.K.; Stidham, M.A.; Shaner, D.L. Separation and characterization of two forms of acetohydroxy acid synthase from black mexican sweet corn cells (1988), J. Chromatogr., 444, 251-261.
[Xing 1987] Xing, R.; Whitman, W.B. Sulfometuron methyl-sensitive and -resistant acetolactate synthases of the archaebacteria Methanococcus spp. (1987), J. Bacteriol., 169, 4486-4492.
[Huppatz 1985a] Huppatz, J.L.; Casida, J.E. Acetohydroxyacid synthase inhibitors: N-phthalyl-L-valine and related compounds (1985), Z. Naturforsch. C, 40, 652-656.
[Oda 1982] Oda, Y.; Nakano, Y.; Kitaoka, S. Properties and regulation of valine-sensitive acetolactate synthase from mitochondria of Euglena gracilis (1982), J. Gen. Microbiol., 128, 1211-1216.
[DeFelice 1982] DeFelice, M.; Lago, C.T.; Squires, C.H.; Calvo, J.M. Acetohydroxy acid synthase isoenzymes of Escherichia coli K12 and Salmonella typhimurium (1982), Ann. Microbiol., 133A, 251-256.
[Grimminger 1979] Grimminger, H.; Umbarger, H.E. Acetohydroxy acid synthase I of Escherichia coli: purification and properties (1979), J. Bacteriol., 137, 846-853.
[Semeraro 1977] Semeraro, R.J.; Wixom, R.L. Studies in valine biosynthesis. X. The acetolactate synthase from Rhodopseudomonas spheroides (1977), Microbios, 20, 7-14.
[DeFelice 1978] DeFelice, M.; Squires, C.; Levinthal, M. A comparative study of the acetohydroxy acid synthase isoenzymes of Escherichia coli K-12 (1978), Biochim. Biophys. Acta, 541, 9-17.
[Kuwana 1975] Kuwana, H.; Date, M. Solubilization of valine-sensitive acetohydroxy acid synthetase from Neurospora mitochondria (1975), J. Biochem., 77, 257-259.
[Arfin 1973a] Arfin, S.M.; Koziell, D.A. Acetolactate synthase of Pseudomonas aeruginosa I. Purification and allosteric properties (1973), Biochim. Biophys. Acta, 321, 348-355.
[Chin 1973] Chin, N.W.; Trela, J.M. Comparison of acetohydroxy-acid synthetases from two extreme thermophilic bacteria (1973), J. Bacteriol., 114, 674-678.
[McDonald 1973] McDonald, R.A.; Satyanarayana, T.; Kaplan, J.G. Biosynthesis of branched-chain amino acids in Schizosaccharomyces pombe: properties of acetohydroxy acid synthetase (1973), J. Bacteriol., 114, 332-340.
[Glatzer 1972] Glatzer, L.; Eakin, E.; Wagner, R.P. Acetohydroxy acid synthetase with a pH optimum of 7.5 from Neurospora crassa mitochondria: characterization and partial purification (1972), J. Bacteriol., 112, 453-464.
[O'Neill 1972] O'Neill, J.P.; Freundlich, M. Two forms of biosynthetic acetohydroxy acid synthetase in Salmonella typhimurium (1972), Biochem. Biophys. Res. Commun., 48, 437-443.
[Blatt 1972] Blatt, J.M.; Pledger, W.J.; Umbarger, H.E. Isoleucine and valine metabolism in Escherichia coli. XX. Multiple forms of acetohydroxy acid synthetase (1972), Biochem. Biophys. Res. Commun., 48, 444-450.
[Chang 1997a] Chang, A.K.; Duggleby, R.G. Expression, purification and characterization of Arabidopsis thaliana acetohydroxyacid synthase (1997), Biochem. J., 327, 161-169.
[Bekkaoui 1993] Bekkaoui, F.; Schorr, P.; Crosby, W.L. Acetolactate synthase from Brassica napus: immunological characterization and quarternary structure of the native enzyme (1993), Physiol. Plant., 88, 475-484.
[Southan 1996] Southan, M.D.; Copeland, L. Physical and kinetic properties of acetohydroxyacid synthase from wheat leaves (1996), Physiol. Plant., 98, 824-832.
[Singh 1992] Singh, B.; Szamosi, I.; Hand, J.M.; Misra, R. Arabidopsis acetohydroxyacid synthase expressed in Escherichia coli is insensitive to the feedback inhibitors (1992), Plant Physiol., 99, 812-815.
[Joo 1998] Joo, H.S.; Kim, S.S. Purification and characterization of the catabolic alpha-acetolactate synthase from Serratia marcescens (1998), J. Biochem. Mol. Biol., 31, 37-43.
[Yang 1997] Yang, J.; Kim, S. Effect of pyrimidylsalicylate on the valine sensitive acetolactate synthase purified from Serratia marcescens (1997), J. Biochem. Mol. Biol., 30, 13-17.
[Chong 1997] Chong, C.K.; Chang, S.I.; Choi, J.D. Purification and characterization of acetolactate synthase from barley (1997), J. Biochem. Mol. Biol., 30, 274-279.
[Yang 1993] Yang, J.H.; Kim, S.S. Purification and characterization of the valine sensitive acetolactate synthase from Serratia marcescens ATCC 25419 (1993), Biochim. Biophys. Acta, 1157, 178-184.
[Shin 2000] Shin, H.J.; Chong, C.K.; Chang, S.I.; Choi, J.D. Structural and functional role of cysteinyl residues in tobacco acetolactate synthase (2000), Biochem. Biophys. Res. Commun., 271, 801-806.
[Oh 2001] Oh, K.J.; Park, E.J.; Yoon, M.Y.; Han, T.R.; Choi, J.D. Roles of histidine residues in tobacco acetolactate synthase (2001), Biochem. Biophys. Res. Commun., 282, 1237-1243.
[Yoon 2002] Yoon, T.Y.; Chung, S.M.; Chang, S.I.; Yoon, M.Y.; Hahn, T.R.; Choi, J.D. Roles of lysine 219 and 255 residues in tobacco acetolactate synthase (2002), Biochem. Biophys. Res. Commun., 293, 433-439.
[Bar-Ilan 2001] Bar-Ilan, A.; Balan, V.; Tittmann, K.; Golbik, R.; Vyazmensky, M.; Hubner, G.; Barak, Z.; Chipman, D.M. Binding and activation of thiamin diphosphate in acetohydroxyacid synthase (2001), Biochemistry, 40, 11946-11954.
[Le 2005a] Le, D.T.; Yoon, M.Y.; Tae Kim, Y.; Choi, J.D. Two consecutive aspartic acid residues conferring herbicide resistance in tobacco acetohydroxy acid synthase (2005), Biochim. Biophys. Acta, 1749, 103-112.
[Tanaka 2003] Tanaka, Y. Properties of acetolactate synthase from sulfonylurea-resistant Scirpus juncoides Roxb. var. ohwianus T. Koyama (2003), Pestic. Biochem. Physiol., 77, 147-153.
[Elisakova 2005] Elisakova, V.; Patek, M.; Holatko, J.; Nesvera, J.; Leyval, D.; Goergen, J.L.; Delaunay, S. Feedback-resistant acetohydroxy acid synthase increases valine production in Corynebacterium glutamicum (2005), Appl. Environ. Microbiol., 71, 207-213.
[Vinogradov 2005] Vinogradov, M.; Kaplun, A.; Vyazmensky, M.; Engel, S.; Golbik, R.; Tittmann, K.; Uhlemann, K.; Meshalkina, L.; Barak, Z.; Huebner, G.; Chipman, D.M. Monitoring the acetohydroxy acid synthase reaction and related carboligations by circular dichroism spectroscopy (2005), Anal. Biochem., 342, 126-133.
[Lee 2006] Lee, Y.T.; Duggleby, R.G. Mutations in the regulatory subunit of yeast acetohydroxyacid synthase affect its activation by MgATP (2006), Biochem. J., 395, 331-336.
[Vinogradov 2006] Vinogradov, V.; Vyazmensky, M.; Engel, S.; Belenky, I.; Kaplun, A.; Kryukov, O.; Barak, Z.; Chipman, D.M. Acetohydroxyacid synthase isozyme I from Escherichia coli has unique catalytic and regulatory properties (2006), Biochim. Biophys. Acta, 1760, 356-363.
[Wang 2007] Wang, J.G.; Xiao, Y.J.; Li, Y.H.; Ma, Y.; Li, Z.M. Identification of some novel AHAS inhibitors via molecular docking and virtual screening approach (2007), Bioorg. Med. Chem., 15, 374-380.
[Choi 2006] Choi, K.; Noh, K.M.; Choi, J.; Park, J.; Won, H.; Kim, J.; Kim, J.; Yoon, M. Sulfonylurea is a non-competitive inhibitor of acetohydroxyacid synthase from Mycobacterium tuberculosis (2006), Bull. Korean Chem. Soc., 27, 1697-1700.
[Choi 2005] Choi, K.J.; Yu, Y.G.; Hahn, H.G.; Choi, J.D.; Yoon, M.Y. Characterization of acetohydroxyacid synthase from Mycobacterium tuberculosis and the identification of its new inhibitor from the screening of a chemical library (2005), FEBS Lett., 579, 4903-4910.
[Kaplun 2006] Kaplun, A.; Vyazmensky, M.; Zherdev, Y.; Belenky, I.; Slutzker, A.; Mendel, S.; Barak, Z.; Chipman, D.M.; Shaanan, B. Structure of the regulatory subunit of acetohydroxyacid synthase isozyme III from Escherichia coli (2006), J. Mol. Biol., 357, 951-963.
[Nelson 2008] Nelson, D.; Duxbury, T. The distribution of acetohydroxyacid synthase in soil bacteria (2008), Antonie van Leeuwenhoek, 93, 123-132.
[Duggleby 2008] Duggleby, R.G.; McCourt, J.A.; Guddat, L.W. Structure and mechanism of inhibition of plant acetohydroxyacid synthase (2008), Plant Physiol. Biochem., 46, 309-324.
[Belenky 2012] Belenky, I.; Steinmetz, A.; Vyazmensky, M.; Barak, Z.; Tittmann, K.; Chipman, D.M. Many of the functional differences between acetohydroxyacid synthase (AHAS) isozyme I and other AHASs are a result of the rapid formation and breakdown of the covalent acetolactate-thiamin diphosphate adduct in AHAS I (2012), FEBS J., 279, 1967-1979.
[Vyazmensky 2000] Vyazmensky, M.; Barak, Z.; Chipman, D.M., Eichler, J. Characterization of acetohydroxy acid synthase activity in the archaeon Haloferax volcanii (2000), Comp. Biochem. Physiol. B Biochem. Mol. Biol., 125, 205-210.
[Gokhale 2015] Gokhale, K.; Tilak, B. Mechanisms of bacterial acetohydroxyacid synthase (AHAS) and specific inhibitors of Mycobacterium tuberculosis AHAS as potential drug candidates against tuberculosis (2015), Curr. Drug Targets, 16, 689-699.
[Liu 2015] Liu, W.; Yuan, G.; Du, L.; Guo, W.; Li, L.; Bi, Y.; Wang, J. A novel Pro197Glu substitution in acetolactate synthase (ALS) confers broad-spectrum resistance across ALS inhibitors (2015), Pestic. Biochem. Physiol., 117, 31-38.
[Brosnan 2016] Brosnan, J.T.; Vargas, J.J.; Breeden, G.K.; Grier, L.; Aponte, R.A.; Tresch, S.; Laforest, M. A new amino acid substitution (Ala-205-Phe) in acetolactate synthase (ALS) confers broad spectrum resistance to ALS-inhibiting herbicides (2016), Planta, 243, 149-159.
[Porat 2004] Porat, I.; Vinogradov, M.; Vyazmensky, M.; Lu, C.D.; Chipman, D.M.; Abdelal, A.T.; Barak, Z. Cloning and characterization of acetohydroxyacid synthase from Bacillus stearothermophilus (2004), J. Bacteriol., 186, 570-574.
[Lonhienne 2017a] Lonhienne, T.; Garcia, M.D.; Guddat, L.W. The role of a FAD cofactor in the regulation of acetohydroxyacid synthase by redox signaling molecules (2017), J. Biol. Chem., 292, 5101-5109.
[Wei 2017] Wei, W.; Zhou, S.; Cheng, D.; Li, Y.; Liu, J.; Xie, Y.; Li, Y.; Li, Z. Design, synthesis and herbicidal activity study of aryl 2,6-disubstituted sulfonylureas as potent acetohydroxyacid synthase inhibitors (2017), Bioorg. Med. Chem. Lett., 27, 3365-3369 .
[Huo 2018] Huo, Y.; Zhan, Y.; Wang, Q.; Li, S.; Yang, S.; Nomura, C.T.; Wang, C.; Chen, S. Acetolactate synthase (AlsS) in Bacillus licheniformis WX-02 enzymatic properties and efficient functions for acetoin/butanediol and L-valine biosynthesis (2018), Bioprocess Biosyst. Eng., 41, 87-96 .
[Qu 2017] Qu, R.Y.; Yang, J.F.; Devendar, P.; Kang, W.M.; Liu, Y.C.; Chen, Q.; Niu, C.W.; Xi, Z.; Yang, G.F. Discovery of New 2-[(4,6-Dimethoxy-1,3,5-triazin-2-yl)oxy]-6-(substituted phenoxy)benzoic acids as flexible inhibitors of Arabidopsis thaliana acetohydroxyacid synthase and its P197L Mutant (2017), J. Agric. Food Chem., 65, 11170-11178 .
[Li 2018] Li, K.J.; Qu, R.Y.; Liu, Y.C.; Yang, J.F.; Devendar, P.; Chen, Q.; Niu, C.W.; Xi, Z.; Yang, G.F. Design, synthesis, and herbicidal activity of pyrimidine-biphenyl hybrids as novel acetohydroxyacid synthase inhibitors (2018), J. Agric. Food Chem., 66, 3773-3782 .
[Yang 2018] Yang, Q.; Deng, W.; Wang, S.; Liu, H.; Li, X.; Zheng, M. Effects of resistance mutations of Pro197, Asp376 and Trp574 on the characteristics of acetohydroxyacid synthase (AHAS) isozymes (2018), Pest Manag. Sci., 74, 1870-1879 .
[Scarabel 2015] Scarabel, L.; Pernin, F.; Delye, C. Occurrence, genetic control and evolution of non-target-site based resistance to herbicides inhibiting acetolactate synthase (ALS) in the dicot weed Papaver rhoeas (2015), Plant Sci., 238, 158-169 .
[Garcia 2017b] Garcia, M.D.; Nouwens, A.; Lonhienne, T.G.; Guddat, L.W. Comprehensive understanding of acetohydroxyacid synthase inhibition by different herbicide families (2017), Proc. Natl. Acad. Sci. USA, 114, E1091-E1100 .